Hydroxylases involved in terpenoid biosynthesis: a review
Hydroxylases involved in terpenoid biosynthesis: a review. Zihan Zhang, et al. Bioresour Bioprocess. 2023 Dec;10(1):39. PMC10992849, F12

Proposed partial biosynthetic pathway of carnosic acid, carnosol and 11,20-dihydroxy sugiol. FSs: ferruginol synthases, including CYP76AH1, CYP76AH3, CYP76AH4–7, and CYP76AH22–24. HFSs: 11-hydroxyferruginol synthases
